# MRPS22
Organism: Homo sapiens
Identifier: P82650
Protein name: Small ribosomal subunit protein mS22

Regulation collected from pathway and interaction resources:
1. Binding partners, no direction known: NFKBIL1 [InnateDB, SPIKE; PMID 17353931, 17145710]

Intercellular roles and location: intracellular